davunetide
organism not stated, Comparative Toxicogenomics Database, MeSH C425904

Interactions in context:
- davunetide inhibits the reaction [Ethanol results in decreased activity of L1CAM protein] (PMID 21931691)
